CDC25B: pathway-derived functional interactions
Reactome functional interaction network. Organism: Homo sapiens.

- CDC25B acts on [activation, catalysis] CCNB1.
- CDC25B acts on [catalysis] CCNB2.
- CDC25B acts on and is acted on by [activation, catalysis] CDK1.
- CDC25B is acted on by [activation] AURKA, MAPK11, MAPK14, MAPKAPK2.
- CDC25B is acted on by [catalysis] CCNA2, CDK5, CDK5R1.
- CDC25B is functionally linked, without direction, to [same complex, shared input] SFN, YWHAB, YWHAE, YWHAG, YWHAH, YWHAQ, YWHAZ.